# MHC-I signalling
Organism: Homo sapiens
Source: CellChatDB v2

Ligand -> receptor pairs (+ joins subunits):
- HLA-A -> CD8A (cell-cell contact; KEGG: hsa04514)
- HLA-B -> CD8A (cell-cell contact; KEGG: hsa04514)
- HLA-C -> CD8A (cell-cell contact; KEGG: hsa04514)
- HLA-E -> CD8A (cell-cell contact; KEGG: hsa04514)
- HLA-F -> CD8A (cell-cell contact; KEGG: hsa04514)
- HLA-G -> CD8A (cell-cell contact; KEGG: hsa04514)
- HLA-A -> CD8B (cell-cell contact; KEGG: hsa04514)
- HLA-B -> CD8B (cell-cell contact; KEGG: hsa04514)
- HLA-C -> CD8B (cell-cell contact; KEGG: hsa04514)
- HLA-E -> CD8B (cell-cell contact; KEGG: hsa04514)
- HLA-F -> CD8B (cell-cell contact; KEGG: hsa04514)
- HLA-G -> CD8B (cell-cell contact; KEGG: hsa04514)
- HLA-A -> CD8B2 (cell-cell contact; KEGG: hsa04514)
- HLA-B -> CD8B2 (cell-cell contact; KEGG: hsa04514)
- HLA-C -> CD8B2 (cell-cell contact; KEGG: hsa04514)
- HLA-E -> CD8B2 (cell-cell contact; KEGG: hsa04514)
- HLA-F -> CD8B2 (cell-cell contact; KEGG: hsa04514)
- HLA-G -> CD8B2 (cell-cell contact; KEGG: hsa04514)
- HLA-C -> KIR2DL1 (cell-cell contact; PMID 28484462)
- HLA-C -> KIR2DL2 (cell-cell contact; PMID 28484462)
- HLA-C -> KIR2DL3 (cell-cell contact; PMID 28484462)
- HLA-C -> KIR2DS1 (cell-cell contact; PMID 28484462)
- HLA-C -> KIR2DS4 (cell-cell contact; PMID 28484462)
- HLA-G -> LILRB1 (cell-cell contact; PMID 28484462)
- HLA-G -> LILRB2 (cell-cell contact; PMID 28484462)
- HLA-F -> KIR3DL1 (cell-cell contact; PMID 28484462)
- HLA-F -> KIR3DL2 (cell-cell contact; PMID 28484462)
- HLA-B -> KIR3DL2 (cell-cell contact; PMID 28484462)
- HLA-C -> KIR3DL3 (cell-cell contact; PMID 28484462)
- HLA-E -> KLRC1 (cell-cell contact; PMID 24223577)
- HLA-E -> KLRC2 (cell-cell contact; PMID 26697006)
- HLA-A -> KIR3DL1 (cell-cell contact; PMID 28484462)
- HLA-F -> LILRB1 (cell-cell contact; PMID 28484462)
- HLA-E -> KLRK1 (cell-cell contact; PMID 28484462)
- HLA-F -> KIR3DS1 (cell-cell contact; PMID 28484462)
- HLA-E -> KLRD1+KLRC1 (cell-cell contact; PMID 28484462)
- HLA-E -> KLRD1+KLRC2 (cell-cell contact; PMID 28484462)
- HLA-E -> KLRD1+KLRC3 (cell-cell contact; PMID 28484462)
- ULBP1 -> KLRK1 (cell-cell contact; PMID 24223577)
- ULBP2 -> KLRK1 (cell-cell contact; PMID 24223577)
- ULBP3 -> KLRK1 (cell-cell contact; PMID 24223577)
- RAET1L -> KLRK1 (cell-cell contact; PMID 24223577)
- RAET1E -> KLRK1 (cell-cell contact; PMID 24223577)
- RAET1G -> KLRK1 (cell-cell contact; PMID 24223577)
- MICA -> KLRK1+HCST (cell-cell contact; PMID 10894171)
- MICB -> KLRK1+HCST (cell-cell contact; PMID 10894171)
- RAET1E -> KLRK1+HCST (secreted signaling; PMID 10894171, 24223577)
- ULBP1 -> KLRK1+HCST (secreted signaling; PMID 10894171, 24223577)
- ULBP2 -> KLRK1+HCST (secreted signaling; PMID 10894171, 24223577)
- ULBP3 -> KLRK1+HCST (secreted signaling; PMID 10894171, 24223577)

Ligand-side genes: HLA-A (HLA class I histocompatibility antigen, A alpha chain); HLA-B (HLA class I histocompatibility antigen, B alpha chain); HLA-C (HLA class I histocompatibility antigen, C alpha chain); HLA-E (HLA class I histocompatibility antigen, alpha chain E); HLA-F (HLA class I histocompatibility antigen, alpha chain F); HLA-G (HLA class I histocompatibility antigen, alpha chain G); MICA (MHC class I polypeptide-related sequence A); MICB (MHC class I polypeptide-related sequence B); RAET1E (Retinoic acid early transcript 1E); RAET1G (UL-16 binding protein 5); RAET1L (UL16-binding protein 6); ULBP1 (UL16-binding protein 1); ULBP2 (UL16-binding protein 2); ULBP3 (UL16-binding protein 3)
Receptor genes: CD8A (T-cell surface glycoprotein CD8 alpha chain); CD8B (T-cell surface glycoprotein CD8 beta chain); CD8B2 (T-cell surface glycoprotein CD8 beta-2 chain); HCST (Hematopoietic cell signal transducer); KIR2DL1 (Killer cell immunoglobulin-like receptor 2DL1); KIR2DL2 (Killer cell immunoglobulin-like receptor 2DL2); KIR2DL3 (Killer cell immunoglobulin-like receptor 2DL3); KIR2DS1 (Killer cell immunoglobulin-like receptor 2DS1); KIR2DS4 (Killer cell immunoglobulin-like receptor 2DS4); KIR3DL1 (Killer cell immunoglobulin-like receptor 3DL1); KIR3DL2 (Killer cell immunoglobulin-like receptor 3DL2); KIR3DL3 (Killer cell immunoglobulin-like receptor 3DL3); KIR3DS1 (Killer cell immunoglobulin-like receptor 3DS1); KLRC1 (NKG2-A/NKG2-B type II integral membrane protein); KLRC2 (NKG2-C type II integral membrane protein); KLRC3 (NKG2-E type II integral membrane protein); KLRD1 (Natural killer cells antigen CD94); KLRK1 (NKG2-D type II integral membrane protein); LILRB1 (Leukocyte immunoglobulin-like receptor subfamily B member 1); LILRB2 (Leukocyte immunoglobulin-like receptor subfamily B member 2)